Regulon: Fur regulon
Organism: Cyanothece sp. ATCC 51142
Source: RegPrecise 3
Regulator type: Transcription factor
Regulation mode: repressor
Size: 24 genes in 17 operons
Method: comparative genomics reconstruction; positions are relative to the first gene's start codon
Biological process: Iron homeostasis
Effector: Iron ion, (Fe2+)
Regulator family: FUR
Regulator locus tag: cce_2330
Regulog: Fur - Cyanobacteria

Regulated operons:
- cce_4533-chlN. Site: TTTGAGTTTTATTTAAAAT at -118 (score 3.7). Genes: cce_4533: Conserved hypothetical protein; chlN (cce_4534): Light-independent protochlorophyllide reductase, subunit N.
- apcF. Site: ATTGCTAAAATCTATAATT at -151 (score 4.4). Genes: apcF (cce_1944): Allophycocyanin, beta subunit.
- psbD-psbC. Site: ATTGTAAATTTTTTGCTAA at -298 (score 3.4). Genes: psbD (cce_0660): Photosystem II, reaction center protein; psbC (cce_0659): photosystem II, chlorophyll-binding protein.
- coxB-coxA-coxC. Site: AATTTCAATCAATTTCAAT at -136 (score 3.7). Genes: coxB (cce_1977): Cytochrome c oxidase, subunit II; coxA (cce_1976): Cytochrome c oxidase, subunit I; coxC (cce_1975): Cytochrome c oxidase, subunit III.
- psaA-psaB. Site: AATTTTAATTATTGTTAAG at -205 (score 3.4). Genes: psaA (cce_0989): Photosystem I P700 chlorophyll A apoprotein A1; psaB (cce_0990): Photosystem I P700 chlorophyll A apoprotein A2.
- feoA-feoB. Sites: ATTAAAAAATACTGTTAAC at -298 (score 3.3); GATAAGAATTATTCTTAAT at -47 (score 4.5). Genes: feoA (cce_0033): Ferrous iron transport protein A; feoB (cce_0032): Ferrous iron transport protein B.
- dpsA. Site: GATGCAATATATTCTCAAT at -144 (score 4.7). Genes: dpsA (cce_0479): Nutrient stress-induced DNA-binding protein.
- SYNPCC7002_G0062. Site: GTTTAAAAATTCTTTTAGT at 16 (score 2.8). Genes: SYNPCC7002_G0062 (cce_3895): Two-component response regulator, LuxR family.
- fdx-psbM. Site: TTTCTTATAATTTCTTAAC at -29 (score 3). Genes: fdx (cce_0892): Predicted ferredoxin; psbM (cce_0893): Photosystem II reaction center M protein.
- isiA. Site: ATTGCAAATCTTTTTAAAT at -18 (score 4.4). Genes: isiA (cce_1785): Photosystem II chlorophyll-binding protein.
- sufA. Site: ATCAATAATAATTTTCAAT at -20 (score 4.8). Genes: sufA (cce_2632): Fe ABC transport system, substrate-binding protein.
- chlH. Sites: AATAAATAATTTTTGTAAA at -183 (score 2.7); ATTTGTCAATATTTGTAAC at -138 (score 2.3). Genes: chlH (cce_4358): Protoporphyrin IX magnesium chelatase, subunit H.
- SYNPCC7002_A0913. Site: TTTTTTAATATTTTTTGAT at -75 (score 3.1). Genes: SYNPCC7002_A0913 (cce_0019): Conserved hypothetical protein.
- afuC. Site: ATTGAAAATTAATGCTAAT at -163 (score 4.2). Genes: afuC (cce_3801): Predicted Fe(3+) ABC transport system, ATP-binding protein.
- fur. Site: GTTGCTAATTATTTTCAAT at -96 (score 5.1). Genes: fur (cce_2330): Ferric uptake regulator, Fur family.
- SYNPCC7002_A2351. Site: GTTTTTATTTTCTGTCAAT at -132 (score 3.2). Genes: SYNPCC7002_A2351 (cce_3809): Conserved hypothetical protein.
- isiB. Site: ATTGAGAATTATTCTAAAC at -66 (score 4.9). Genes: isiB (cce_3031): Flavodoxin.
